Organism: Streptococcus uberis (strain ATCC BAA-854 / 0140J)

Sub-pathway: D-galactose 6-phosphate and beta-D-glucose from lactose 6-phosphate
Step 1 of 1: 6-phospho-beta-galactosidase, gene lacG (SUB0800), UniProt B9DU98, EC 3.2.1.85
  a 6-phospho-beta-D-galactoside + H2O = D-galactose 6-phosphate + an alcohol [RHEA:24568]
  Evidence for the pathway: by sequence model

Pathway: lactose degradation (carbohydrate metabolism) in Streptococcus uberis (strain ATCC BAA-854 / 0140J).
